A drug

## Properties
Formula: C13H18O2
Exact mass: 206.1307
Mol weight: 206.28

## Efficacy
Analgesic, Anti-inflammatory, COX inhibitor

## Targets
PTGS1 (COX1)
PTGS2 (COX2)

## Pathways of the targets
Arachidonic acid metabolism (hsa00590)

## Class
Anti-inflammatory
DG01504  Nonsteroidal anti-inflammatory drug (NSAID)
DG01908  Anti-inflammatory drug, propionic acid derivative

The drug described above: Dexibuprofen (USAN/INN)
KEGG drug D03715

## Classification
Anatomical Therapeutic Chemical (ATC) classification > M MUSCULO-SKELETAL SYSTEM > M01 ANTIINFLAMMATORY AND ANTIRHEUMATIC PRODUCTS > M01A ANTIINFLAMMATORY AND ANTIRHEUMATIC PRODUCTS, NON-STEROIDS > M01AE Propionic acid derivatives > M01AE14 Dexibuprofen
Drug groups > Anti-inflammatory > DG01504  Nonsteroidal anti-inflammatory drug (NSAID) > DG01908  Anti-inflammatory drug, propionic acid derivative > DG00756  Dexibuprofen
Target-based classification of drugs > Enzymes > Oxidoreductases (EC1) > Prostaglandin synthase > PTGS1 (COX1)
Target-based classification of drugs > Enzymes > Oxidoreductases (EC1) > Prostaglandin synthase > PTGS2 (COX2)

## Comment
Propionic acid derivative
ATC code: M01AE14
Chemical structure group: DG00756

## Cross-references
CAS: 51146-56-6
PubChem: 17397806
ChEBI: 43415
PDB-CCD: IBP[PDBj]
LigandBox: D03715
J-GLOBAL: J384.813B
